katanin p80 WD40 repeat-containing subunit B1
KEGG ortholog K18643
Symbol: KATNB1

Diseases:
  Lissencephaly (H00268)

Functional classification:
  KEGG Orthology (KO) > Brite Hierarchies > Protein families: signaling and cellular processes > Cytoskeleton proteins
  Cytoskeleton proteins > Eukaryotic cytoskeleton proteins > Microtubules > Tubulin-binding proteins > Microtubule severing proteins

Genes in model organisms:
  Homo sapiens (human): KATNB1
  Mus musculus (house mouse): Katnb1
  Drosophila melanogaster (fruit fly): kat80
  Arabidopsis thaliana (thale cress): AT1G11160, DWA3, AT5G08390, AT5G23430
  Rattus norvegicus (rat): Katnb1
  Danio rerio (zebrafish): katnb1
  Oryza sativa japonica (Japanese rice): 4327835, 4337408, 4348995

References:
  McNally KP et al. Two domains of p80 katanin regulate microtubule severing and spindle pole targeting by p60 katanin. J Cell Sci 113 ( Pt 9):1623-33 (2000)
